Altered, Action Potential leads to Increased, cardiac arrthymia
Key event relationship 702, AOP-Wiki
Upstream event: Altered, Action Potential
Downstream event: Increased, cardiac arrthymia

Part of:
- Altered ion channel activity leading impaired heart function (AOP 104)